Target: SCN10A
Organism: Homo sapiens
Identifier: Q9Y5Y9
Protein name: Sodium channel protein type 10 subunit alpha

Regulation collected from pathway and interaction resources:
1. CALM1 (Calmodulin-1) acts on SCN10A [CellTalkDB, Fantom5, iTALK; PMID 32196115]
2. CALM2 (Calmodulin-2) acts on SCN10A [CellTalkDB, Fantom5, iTALK; PMID 32196115]
3. CALM3 (Calmodulin-3) acts on SCN10A [CellTalkDB, Fantom5, iTALK; PMID 32196115]
4. FGF11 (Fibroblast growth factor 11) inhibits SCN10A [SIGNOR; PMID 20679355]
5. FGF12 (Fibroblast growth factor 12) inhibits SCN10A [SIGNOR; PMID 20679355]
6. FGF13 (Fibroblast growth factor 13) inhibits SCN10A [SIGNOR; PMID 20679355]
7. FGF14 (Fibroblast growth factor 14) inhibits SCN10A [SIGNOR; PMID 20679355]
8. NEDD4L (E3 ubiquitin-protein ligase NEDD4-like) inhibits SCN10A [SIGNOR; PMID 23778145]
9. Signalling regulators without a cited paper, each acts on SCN10A: MAPK14, PRKCE [iPTMnet]
10. AR (Androgen receptor) regulates transcription of SCN10A [HTRIdb; PMID 20610535]
11. ESR1 (Estrogen receptor) represses transcription of SCN10A [SIGNOR; PMID 22169964]
12. ESR2 (Estrogen receptor beta) represses transcription of SCN10A [SIGNOR; PMID 22169964]

Intercellular roles and location: cell surface, extracellular, intracellular, ion channel, peripheral, plasma membrane, transmembrane, transporter